Transport systems of one family in the Transporter Classification Database (Pore-Forming Toxins (Proteins and Peptides)).

Alzheimer''s disease (AD) amyloid β-protein (amino acids 1-42) (Abeta protein or AβP or Aβ42). Aβ pores may consist of tetrameric and hexameric beta-sheet subunits (Strodel et al. 2010). Residues 22 - 35 in the peptide binds cholesterol to form Ca2+-permeable pores (Di Scala et al. 2014). Cholesterol promotes the insertion of Abeta in the plasma membrane, induces alpha-helical structure formation, and forces the peptide to adopt a tilted topology that favours oligomerization. Bexarotene, an amphipathic drug for the treatment of neurodegenerative diseases, competes with cholesterol for binding to Abeta and prevents oligomeric channel formation (Di Scala et al. 2014). The beta-amyloid protein is involved in the activation of the nAChRalpha7 receptor (Hassan et al. 2019). Tryptophan enantiomers (d/l-Trp) introduced into artificial nanochannels regulate the chiral selective transport of Abeta proteins; the l-Trp channel shows selectivity for the transport of Abeta protein (Zhu et al. 2020). The prevalence, presentation, and progression of Alzheimer's disease (AD) differ between men and women, although β-amyloid (Aβ) deposition is a pathological hallmark of AD in both sexes. Aβ-induced activation of the neuronal glutamate receptor mGluR5 is linked to AD progression. However, mGluR5 exhibits distinct sex-dependent profiles (Abd-Elrahman et al. 2020). mGluR5 isolated from male mouse cortical and hippocampal tissues bound with high affinity to Aβ oligomers, whereas mGluR5 from female mice exhibited no such affinity. This sex-selective Aβ-mGluR5 interaction is not depend on estrogen, but rather Aβ interaction with cellular prion protein (PrPC), which was detected only in male mouse brain homogenates. The ternary complex between mGluR5, Aβ oligomers, and PrPC was essential to elicit mGluR5-dependent pathological suppression of autophagy in primary neuronal cultures. Pharmacological inhibition of mGluR5 reactivated autophagy, mitigated Aβ pathology, and reversed cognitive decline in male APPswe/PS1ΔE9 mice, but not in their female counterparts. Aβ oligomers also bound with high affinity to human mGluR5 isolated from postmortem donor male cortical brain tissue, but not that from female samples, suggesting that this mechanism may be relevant to patients. mGluR5 does not contribute to Aβ pathology in females, highlighting the complexity of mGluR5 pharmacology and Aβ signaling that supports the need for sex-specific stratification in clinical trials assessing AD therapeutics (Abd-Elrahman et al. 2020). Proteins associated with or anchored to the plasma membrane are associated with cerebrospinal fluid biomarkers of amyloid and tau pathology in AD (Remnestål et al. 2021). The architecture of the Alzheimer's A beta P ion channel pore has been determined (Arispe 2004). A transmembrane annular polymeric structure may be responsible for the ion channel properties of the membrane-bound A beta P (Arispe 2004). Arispe 2004 synthesized peptides that encompass the histidine dyad (H-H) hypothesized to line the pore and showed that peptides designed to most closely match the proposed pore are the most effective at blocking ion currents through the membrane-incorporated A beta P channel. Abeta) proteins can form ion pores in the cell membrane, and the structure of the transmembrane domain of Abeta ion channels is known. Substances that block or inhibit the formation of Abeta ion channels are known, and zinc ions are considered as potential inhibitors of AD (Kim et al. 2021). The spatial distribution of rare missense variants within protein structures identifies Alzheimer's disease-related patterns (Jin et al. 2022).
  Example: AβP of Rattus norvegicus [The folding/misfolding of membrane-permiable Amyloid beta (Abeta) peptides is likely associated with advancing stages of Alzheimer's disease (AD) by disrupting Ca2+ homeostasis (Ngo et al. 2023). The aggregation of four TMS Abeta(17-42) peptides suggested that the secondary structures of transmembrane Abeta peptides tends to have different propensities compared to those in solution. The residues favorably forming beta-structure were interleaved by residues rigidly adopting turn-structure. A combination of beta and turn regions likely forms a pore structure. Six morphologies of 4Abeta were found over the free energy landscape and clustering analyses. Among these, the morphologies include (1) Abeta binding onto the membrane surface and three transmembrane Abeta; (2) three helical and coil transmembrane Abeta; (3) four helical transmembrane Abeta; (4) three helical and one beta-hairpin transmembrane Abeta; (5) two helical and two beta-strand transmembrane Abeta; and (6) three beta-strand and one helical transmembrane Abeta (Ngo et al. 2023)., Animals]
  Protein: App (P08592) - Amyloid-beta precursor protein - Rattus norvegicus (Rat) - 1 TMS - Membrane / Single-pass type I membrane protein
  Structures: 1NMJ, 1OQN, 1M7E, 2LI9
  PMIDs: 2900758, 2968652, 1673681, 2648331, 11483588, 8624099, 7744833, 8996834, 9930726, 10024358, 7913895, 7737970, 10386999, 10413512, 11959460, 9085254, 10329382, 10341243, 10936190, 11479316

The Alzheimer’s disease amyloid precursor β-protein (Aβpeptide; precursor: App, γ-secretase) (42aas) (3-d structure is known from NMR spectroscopy (1Z0Q_A; Jang et al., 2007; Zheng et al., 2008)). This peptide is derived from the amyloid βA4 protein isoform f (NP_001129602)) which forms variable oligomeric toxic pores leading to cytosolic calcium elevation and Alzheimer's disease (Demuro et al., 2011). The monomer of Ass1-42 normally activates type-1 insulin-like growth factor receptors and enhances glucose uptake in neurons and peripheral cells by promoting the translocation of the Glut3 glucose transporter from the cytosol to the plasma membrane (Giuffrida et al. 2015). At nanomolar concentrations, APPsα is an allosteric activator of α7-nAcChR (see TC family 1.A.9), mediated by the C-terminal 16 aas (CTα16) (Korte 2019). The amyloid precursor protein is a conserved Wnt receptor (Liu et al. 2021). Disorders of protein misfolding, such as Alzheimer's and Parkinson's diseases, involve amyloidogenic peptides like amyloid-β, tau and α-synuclein, which form metastable toxic oligomeric species that interact with biological membranes and form ion-conducting nanopores (Vassallo 2025).
  Example: Aβ-peptide from the amyloid βA4 protein isoform f of Homo sapiens (NP_001129602) [Animals]
  Substrates: ion
  Protein: APP (P05067) - Amyloid-beta precursor protein - Homo sapiens (Human) - 1 TMS - Membrane / Single-pass type I membrane protein
  Structures: 1AAP, 1AMB, 1AMC, 1AML, 1BA4, 1BA6, 1BJB, 1BJC, 1BRC, 1CA0, 1HZ3, 1IYT, 1MWP, 1OWT, 1QCM, 1QWP, 1QXC, 1QYT, 1RW6, 1TAW, 1TKN, 1UO7, 1UO8, 1UOA, 1UOI, 1X11, 1Z0Q, 1ZE7, 1ZE9, 1ZJD, 2BEG, 2BOM, 2BP4, 2FJZ, 2FK1, 2FK2, 2FK3, 2FKL, 2FMA, 2G47, 2IPU, 2OTK, 2R0W, 2WK3, 3DXC, 3DXD, 3DXE, 3GCI, 3IFL, 3IFN, 3IFO, 3IFP, 3KTM, 2LFM, 2LLM, 2LMN, 2LMO, 2LMP, 2LMQ, 2LNQ, 2LOH, 2LP1, 2LZ3, 2LZ4, 2M4J, 2M9R, 2M9S, 2MGT, 2MJ1, 2MPZ, 2MVX, 2MXU, 2Y29, 2Y2A, 2Y3J, 2Y3K, 2Y3L, 3AYU, 3BAE, 3BKJ, 3JQ5, 3JQL, 3JTI, 3L33, 3L81, 3MOQ, 3MXC, 3NYJ, 3NYL, 3OVJ, 3OW9, 3SV1, 3U0T, 3UMH, 3UMI, 3UMK, 4HIX, 4JFN, 4M1C, 4MDR, 4MVI, 4MVK, 4MVL, 4NGE, 4OJF, 4ONF, 4ONG, 4PQD, 4PWQ, 4XXD, 5CSZ, 5AEF, 2NAO, 3MXY, 3PZZ, 3Q2X, 5AM8, 5AMB, 5BUO, 5C67, 5HOW, 5HOX, 5HOY, 5KK3, 5LFY, 5LV0, 5MY4, 5MYO, 5MYX, 5NX1, 5NX3, 5ONP, 5ONQ, 5ONR, 5OQV, 5TXD, 5VOS, 5VZY, 5W3P, 6CO3, 6GFI, 6ITU, 6IYC, 6NB9, 6O4J, 6OC9, 6OIZ, 6RHY, 6SHS, 6TI5, 6TI6, 6TI7, 6WXM
  OMIM: 104300, 104760, 605714
  PMIDs: 2881207, 2893289, 2783775, 2110105, 1908403, 1587857, 9108164, 12859342, 14702039, 15489334, 3140222, 2538123, 3597385, 12665801, 2893290, 2893291, 2893379, 8576160, 8476439, 2675837, 15201367, 8248178, 1406936, 8109908, 8229004, 3312495, 3810169, 2949367, 16816112, 2569763, 3035574, 7737970, 9168929, 11775062, 2506449, 1969731, 8344894, 8446172, 7913895, 8158260, 8886002, 8626687, 8887653, 8855266, 9357988, 9338779, 9843960, 10413512, 10535332, 9890987, 10383380, 10461923, 10816430, 10681545, 12214090, 11689470, 11278849, 11274207, 11438549, 11544248, 11238726, 11943163, 11724784, 11784781, 12032279, 15347684, 8131745, 8999878, 9585534, 10319819, 10341243, 10806211, 10742146, 11517218, 11146006, 11851430, 11877420, 16335952, 2900137, 12142279, 18083107, 18468999, 19366692, 19534553, 19225519, 19901339, 2125487, 1718421, 7516706, 7588758, 8973180, 9300481, 9693002, 10201399, 10821838, 10940221, 10940222, 15304215, 1363811, 2111584, 1671712, 1908231, 1678058, 1944558, 1925564, 1415269, 1303239, 1302033, 1307241, 1303275, 8267572, 8154870, 8290042, 8577393, 9328472, 9754958, 10097173, 10631141, 10665499, 10867787, 11063718, 11409420, 11311152, 11528419, 12034808, 12654973, 15365148, 16178030, 15668448

Beta amyloid protein-like, isoform D of 888 aas
  Example: Beta amyloid protein-like, isoform D of Drosophila melanogaster [Animals]
  Substrates: ion
  Protein: Appl (M9NGF6) - Beta amyloid protein-like, isoform D - Drosophila melanogaster (Fruit fly) - 2 TMS

Amyloid protein 1 of 629 aas
  Example: Amyloid protein 1 of Hydra vulgaris (Hydra) (Hydra attenuata) [Animals]
  Substrates: ion
  Protein: T2MFP9 - Amyloid-like protein 1 - Hydra vulgaris (Hydra) - 1 TMS

Name of this entry: The Amyloid β-Protein Peptide (AβPP) Family (TC 1.C.50).